Reaction: PMF (MNXM01) [side 1] + Tryptophanyl-Histidyl-Methionine (MNXM744937) [side 1] = PMF (MNXM01) [side 2] + Tryptophanyl-Histidyl-Methionine (MNXM744937) [side 2]
Mass and charge balanced. Transport between compartments.

The same reaction in each source database:
- BiGG: H+ [cytosol] + Tryptophanyl-Histidyl-Methionine [cytosol] = H+ [extracellular] + Tryptophanyl-Histidyl-Methionine [extracellular]

Names: Transport of TrpHisMet, Extracellular

Source identifiers: BiGG TRPHISMETt
MetaNetX MNXR163070
